Slc13a3 (MGI:MGI:2149635)
GO-CAM causal activity model. Organism: Mus musculus.

Annotated activities:
- Slc13a3 has high-affinity sodium:dicarboxylate symporter activity [direct assay: PMID 11287335]
- Slc13a3 acts causally upstream of or within dicarboxylic acid transport [direct assay: PMID 11287335]
Other statements:
- Slc13a3 (located in membrane) [direct assay: PMID 11287335]